L-histidine biosynthesis in Leptospira biflexa serovar Patoc (strain Patoc 1 / ATCC 23582 / Paris)

Class: Amino-acid biosynthesis

Sub-pathway: L-histidine from 5-phospho-alpha-D-ribose 1-diphosphate
Step 1 of 9: ATP phosphoribosyltransferase, gene hisG (LEPBI_I2593), UniProt B0SM42, EC 2.4.2.17
  1-(5-phospho-beta-D-ribosyl)-ATP + diphosphate = 5-phospho-alpha-D-ribose 1-diphosphate + ATP [RHEA:18473]
  Location: Cytoplasm
  Evidence for the pathway: by sequence model
Step 2 of 9: Phosphoribosyl-ATP pyrophosphatase, gene hisE (LEPBI_I0939), UniProt B0SMB9, EC 3.6.1.31
  1-(5-phospho-beta-D-ribosyl)-ATP + H2O = 1-(5-phospho-beta-D-ribosyl)-5'-AMP + diphosphate + H(+) [RHEA:22828]
  Location: Cytoplasm
  Evidence for the pathway: by sequence model
Step 4 of 9: 1-(5-phosphoribosyl)-5-[(5-phosphoribosylamino)methylideneamino] imidazole-4-carboxamide isomerase, gene hisA (LEPBI_I0876), UniProt B0SLU9, EC 5.3.1.16
  1-(5-phospho-beta-D-ribosyl)-5-[(5-phospho-beta-D-ribosylamino)methylideneamino]imidazole-4-carboxamide = 5-[(5-phospho-1-deoxy-D-ribulos-1-ylimino)methylamino]-1-(5-phospho-beta-D-ribosyl)imidazole-4-carboxamide [RHEA:15469]
  Location: Cytoplasm
  Evidence for the pathway: by sequence model
Step 5 of 9: Imidazole glycerol phosphate synthase subunit HisF, gene hisF (LEPBI_I1729), UniProt B0SRP0, EC 4.3.2.10
  5-[(5-phospho-1-deoxy-D-ribulos-1-ylimino)methylamino]-1-(5-phospho-beta-D-ribosyl)imidazole-4-carboxamide + L-glutamine = D-erythro-1-(imidazol-4-yl)glycerol 3-phosphate + 5-amino-1-(5-phospho-beta-D-ribosyl)imidazole-4-carboxamide + L-glutamate + H(+) [RHEA:24793]
  Location: Cytoplasm
  Function: IGPS catalyzes the conversion of PRFAR and glutamine to IGP, AICAR and glutamate. The HisF subunit catalyzes the cyclization activity that produces IGP and AICAR from PRFAR using the ammonia provided by the HisH subunit.
  Evidence for the pathway: by sequence model
Step 6 of 9: Imidazoleglycerol-phosphate dehydratase, gene hisB (LEPBI_I0874), UniProt B0SLU7, EC 4.2.1.19
  D-erythro-1-(imidazol-4-yl)glycerol 3-phosphate = 3-(imidazol-4-yl)-2-oxopropyl phosphate + H2O [RHEA:11040]
  Location: Cytoplasm
  Evidence for the pathway: by sequence model
Step 9 of 9: Histidinol dehydrogenase, gene hisD (LEPBI_I1825), UniProt B0SS41, EC 1.1.1.23
  L-histidinol + 2 NAD(+) + H2O = L-histidine + 2 NADH + 3 H(+) [RHEA:20641]
  Cofactors: Zn(2+)
  Evidence for the pathway: by sequence model
